Organism: Homo sapiens
Type: enzyme
EC: 3.4.22.36
Location: Cytoplasm
General function: Involved in protein binding
Specific function: Thiol protease that cleaves IL-1 beta between an Asp and an Ala, releasing the mature cytokine which is involved in a variety of inflammatory processes. Important for defense against pathogens. Cleaves and activates sterol regulatory element binding proteins (SREBPs). Can also promote apoptosis
Domains: CARD (PF00619), Peptidase_C14 (PF00656)

## Associated metabolites
Minocycline (PMID 10888929, 11383749, 17192486, 18977395); Tetrapeptide

## Gene Ontology
Component: cell part; intracellular
Function: peptidase activity; peptidase activity, acting on l-amino acid peptides; cysteine-type peptidase activity; endopeptidase activity; cysteine-type endopeptidase activity; catalytic activity; hydrolase activity; binding; protein binding
Process: cell death; programmed cell death; apoptosis; metabolic process; cellular process; biological regulation; regulation of biological process; regulation of cellular process; macromolecule metabolic process; regulation of apoptosis; protein metabolic process; proteolysis; regulation of cell death; regulation of programmed cell death

## References
PMID 15489334, PMID 16554811, PMID 1574116, PMID 1373520, PMID 7876192, PMID 15498465, PMID 1321594, PMID 11051551, PMID 15030775, PMID 15383541, PMID 8044845, PMID 9190289, PMID 9987822, PMID 15296730

Protein: Caspase-1 (gene CASP1, UniProt P29466, HMDBP02162, locus 11q23); also called CASP-1, Caspase-1 subunit p10, Caspase-1 subunit p20, ICE, IL-1 beta-converting enzyme, IL-1BC, Interleukin-1 beta convertase, Interleukin-1 beta-converting enzyme, p45